Enzyme: BRAF (B-Raf proto-oncogene, serine/threonine kinase)
Organism: Homo sapiens
Source: iPTMnet

Substrates (phosphorylation sites) (5):
- PFKFB2 (6-phosphofructo-2-kinase/fructose-2,6-biphosphatase 2): S483 (UniProt); PMID 18669648
- BAD (BCL2 associated agonist of cell death): S118 (neXtProt); S75 (neXtProt); S99 (neXtProt); PMID 19667065
- MAP2K1 (mitogen-activated protein kinase kinase 1): S218 (HPRD); S222 (HPRD); S218 (neXtProt); S222 (neXtProt); S218 (UniProt); S222 (UniProt); PMID 7731720, 8157000, 8394352, 8621729, 17667937, 10409742, 20956560
- MAP2K2 (mitogen-activated protein kinase kinase 2): S222 (neXtProt); S226 (neXtProt); S222 (SIGNOR); S226 (SIGNOR); PMID 17667937, 8668348
- BRAF (B-Raf proto-oncogene, serine/threonine kinase): S147 (HPRD); S151 (HPRD); S419 (HPRD); S750 (HPRD); T373 (HPRD); T373 (neXtProt); S614 (RLIMS-P); T373 (UniProt); PMID 17192257, 20068231, 17924679, 20230923, 1508179, 27345148
